Eno1: innate immunity interactions
Curated in InnateDB. Organism: Mus musculus.

- Casp1 interacts with Eno1 (physical association). coimmunoprecipitation, macrophage, ascites, PMID 19124602